RHEA:52164: phenylacetonitrile alpha-monooxygenase

Enzyme classification: EC 1.14.14.77, phenylacetonitrile alpha-monooxygenase
Equation: phenylacetonitrile + reduced [NADPH--hemoprotein reductase] + O2 = (R)-mandelonitrile + oxidized [NADPH--hemoprotein reductase] + H2O + H(+)
Left side:
- phenylacetonitrile: CHEBI:25979; formula C8H7N, charge 0; SMILES N#CCc1ccccc1
- reduced [NADPH--hemoprotein reductase]: GENERIC:11964; reactive part FMNH2 (CHEBI:57618)
- O2 [dioxygen]: CHEBI:15379; formula O2, charge 0; SMILES O=O
Right side:
- (R)-mandelonitrile: CHEBI:18450; formula C8H7NO, charge 0; SMILES N#C[C@H](O)c1ccccc1
- oxidized [NADPH--hemoprotein reductase]: GENERIC:11965; reactive part FMN (CHEBI:58210)
- H2O [water]: CHEBI:15377; formula H2O, charge 0; SMILES O
- H(+) [hydron]: CHEBI:15378; formula H, charge 1; SMILES [H+]
Reaction SMILES (left to right): N#CCC1=CC=CC=C1.CC1=C(C)C=C2C(=C1)NC1=C(NC(=O)NC1=O)N2C[C@H](O)[C@H](O)[C@H](O)COP(=O)([O-])[O-].O=O>>N#C[C@H](O)C1=CC=CC=C1.CC1=C(C)C=C2C(=C1)/N=C1/C(=O)[N-]C(=O)N=C1N2C[C@H](O)[C@H](O)[C@H](O)COP(=O)([O-])[O-].[H]O[H].[H+]
Status: approved, chemically balanced.
Cross-references: MetaCyc RXN-18098; KEGG R11733
Comment: RHEA:52164 part of RHEA:52156

Enzymes curated in Swiss-Prot (1 proteins, 1 organisms):
- Prunus mume (Japanese apricot) (Armeniaca mume): CYP71AN24, Phenylacetaldehyde oxime monooxygenase CYP71AN24 (A0A068Q609; experimental; PMID:25015725)

Literature: PMID:25015725, PMID:28286729
